Pathway: tRNA modification
Organism: Haemophilus ducreyi (strain 35000HP / ATCC 700724)

Class: tRNA modification

Member: tRNA-cytidine(32) 2-sulfurtransferase, gene ttcA (HD_1716), UniProt Q7VKY7, EC 2.8.1.-
  cytidine(32) in tRNA + S-sulfanyl-L-cysteinyl-[cysteine desulfurase] + AH2 + ATP => 2-thiocytidine(32) in tRNA + L-cysteinyl-[cysteine desulfurase] + A + AMP + diphosphate + H(+) [RHEA:57048]
  Cofactors: Mg(2+), [4Fe-4S] cluster
  Location: Cytoplasm
  Function: Catalyzes the ATP-dependent 2-thiolation of cytidine in position 32 of tRNA, to form 2-thiocytidine (s(2)C32). The sulfur atoms are provided by the cysteine/cysteine desulfurase (IscS) system.
  Evidence for the pathway: by sequence model
